RNA polymerase II core complex

Organism: Homo sapiens

Subunits
DNA-directed RNA polymerase II subunit RPB1 (POLR2A, UniProt P24928), EC 2.7.7.6; 2.7.7.48. DNA-dependent RNA polymerase catalyzes the transcription of DNA into RNA using the four ribonucleoside triphosphates as substrates. Largest and catalytic component of RNA polymerase II which synthesizes mRNA precursors and many functional non-coding RNAs. Forms the polymerase active center together with the second largest subunit. Pol II is the central component of the basal RNA polymerase II transcription machinery. It is composed of mobile elements that move relative to each other. RPB1 is part of the core element with the central large cleft, the clamp element that moves to open and close the cleft and the jaws that are thought to grab the incoming DNA template. At the start of transcription, a single stranded DNA template strand of the promoter is positioned within the central active site cleft of Pol II. A bridging helix emanates from RPB1 and crosses the cleft near the catalytic site and is thought to promote translocation of Pol II by acting as a ratchet that moves the RNA-DNA hybrid through the active site by switching from straight to bent conformations at each step of nucleotide addition. During transcription elongation, Pol II moves on the template as the transcript elongates. Elongation is influenced by the phosphorylation status of the C-terminal domain (CTD) of Pol II largest subunit (RPB1), which serves as a platform for assembly of factors that regulate transcription initiation, elongation, termination and mRNA processing. Acts as a RNA-dependent RNA polymerase when associated with small delta antigen of Hepatitis delta virus, acting both as a replicate and transcriptase for the viral RNA circular genome.
DNA-directed RNA polymerase II subunit RPB2 (POLR2B, UniProt P30876), EC 2.7.7.6. DNA-dependent RNA polymerase catalyzes the transcription of DNA into RNA using the four ribonucleoside triphosphates as substrates. Second largest component of RNA polymerase II which synthesizes mRNA precursors and many functional non-coding RNAs. Proposed to contribute to the polymerase catalytic activity and forms the polymerase active center together with the largest subunit. Pol II is the central component of the basal RNA polymerase II transcription machinery. It is composed of mobile elements that move relative to each other. RPB2 is part of the core element with the central large cleft, the clamp element that moves to open and close the cleft and the jaws that are thought to grab the incoming DNA template (By similarity).
DNA-directed RNA polymerase II subunit RPB3 (POLR2C, UniProt P19387). DNA-dependent RNA polymerase catalyzes the transcription of DNA into RNA using the four ribonucleoside triphosphates as substrates. Component of RNA polymerase II which synthesizes mRNA precursors and many functional non-coding RNAs. Pol II is the central component of the basal RNA polymerase II transcription machinery. It is composed of mobile elements that move relative to each other. RPB3 is part of the core element with the central large cleft and the clamp element that moves to open and close the cleft (By similarity).
DNA-directed RNA polymerase II subunit RPB4 (POLR2D, UniProt O15514). DNA-dependent RNA polymerase catalyzes the transcription of DNA into RNA using the four ribonucleoside triphosphates as substrates. Component of RNA polymerase II which synthesizes mRNA precursors and many functional non-coding RNAs. Pol II is the central component of the basal RNA polymerase II transcription machinery. It is composed of mobile elements that move relative to each other. RPB4 is part of a subcomplex with RPB7 that binds to a pocket formed by RPB1, RPB2 and RPB6 at the base of the clamp element. The RBP4-RPB7 subcomplex seems to lock the clamp via RPB7 in the closed conformation thus preventing double stranded DNA to enter the active site cleft. The RPB4-RPB7 subcomplex binds single-stranded DNA and RNA (By similarity).
DNA-directed RNA polymerases I, II, and III subunit RPABC1 (POLR2E, UniProt P19388). DNA-dependent RNA polymerase catalyzes the transcription of DNA into RNA using the four ribonucleoside triphosphates as substrates. Common component of RNA polymerases I, II and III which synthesize ribosomal RNA precursors, mRNA precursors and many functional non-coding RNAs, and small RNAs, such as 5S rRNA and tRNAs, respectively. Pol II is the central component of the basal RNA polymerase II transcription machinery. Pols are composed of mobile elements that move relative to each other. In Pol II, POLR2E/RPB5 is part of the lower jaw surrounding the central large cleft and thought to grab the incoming DNA template. Seems to be the major component in this process (By similarity).
DNA-directed RNA polymerases I, II, and III subunit RPABC2 (POLR2F, UniProt P61218). DNA-dependent RNA polymerase catalyzes the transcription of DNA into RNA using the four ribonucleoside triphosphates as substrates. Common component of RNA polymerases I, II, and III which synthesize ribosomal RNA precursors, mRNA precursors and many functional non-coding RNAs, and small RNAs, such as 5S rRNA and tRNAs, respectively. Pol II is the central component of the basal RNA polymerase II transcription machinery. Pols are composed of mobile elements that move relative to each other. In Pol II, POLR2F/RPB6 is part of the clamp element and togther with parts of RPB1 and RPB2 forms a pocket to which the RPB4-RPB7 subcomplex binds (By similarity).
DNA-directed RNA polymerase II subunit RPB7 (POLR2G, UniProt P62487). DNA-dependent RNA polymerase catalyzes the transcription of DNA into RNA using the four ribonucleoside triphosphates as substrates. Component of RNA polymerase II which synthesizes mRNA precursors and many functional non-coding RNAs. Pol II is the central component of the basal RNA polymerase II transcription machinery. It is composed of mobile elements that move relative to each other. RPB7 is part of a subcomplex with RPB4 that binds to a pocket formed by RPB1, RPB2 and RPB6 at the base of the clamp element. The RBP4-RPB7 subcomplex seems to lock the clamp via RPB7 in the closed conformation thus preventing double stranded DNA to enter the active site cleft. The RPB4-RPB7 subcomplex binds single-stranded DNA and RNA (By similarity). Binds RNA.
DNA-directed RNA polymerases I, II, and III subunit RPABC3 (POLR2H, UniProt P52434). DNA-dependent RNA polymerase catalyzes the transcription of DNA into RNA using the four ribonucleoside triphosphates as substrates. Common component of RNA polymerases I, II and III which synthesize ribosomal RNA precursors, mRNA precursors and many functional non-coding RNAs, and small RNAs, such as 5S rRNA and tRNAs, respectively.
DNA-directed RNA polymerase II subunit RPB9 (POLR2I, UniProt P36954). DNA-dependent RNA polymerase catalyzes the transcription of DNA into RNA using the four ribonucleoside triphosphates as substrates. Component of RNA polymerase II which synthesizes mRNA precursors and many functional non-coding RNAs. Pol II is the central component of the basal RNA polymerase II transcription machinery. It is composed of mobile elements that move relative to each other. RPB9 is part of the upper jaw surrounding the central large cleft and thought to grab the incoming DNA template (By similarity).
DNA-directed RNA polymerase II subunit RPB11-a (POLR2J, UniProt P52435). DNA-dependent RNA polymerase catalyzes the transcription of DNA into RNA using the four ribonucleoside triphosphates as substrates. Component of RNA polymerase II which synthesizes mRNA precursors and many functional non-coding RNAs. Pol II is the central component of the basal RNA polymerase II transcription machinery. It is composed of mobile elements that move relative to each other. RPB11 is part of the core element with the central large cleft (By similarity).
DNA-directed RNA polymerases I, II, and III subunit RPABC4 (POLR2K, UniProt P53803). DNA-dependent RNA polymerase catalyzes the transcription of DNA into RNA using the four ribonucleoside triphosphates as substrates. Common component of RNA polymerases I, II and III which synthesize ribosomal RNA precursors, mRNA precursors and many functional non-coding RNAs, and a small RNAs, such as 5S rRNA and tRNAs, respectively.
DNA-directed RNA polymerases I, II, and III subunit RPABC5 (POLR2L, UniProt P62875). DNA-dependent RNA polymerase catalyzes the transcription of DNA into RNA using the four ribonucleoside triphosphates as substrates. Common component of RNA polymerases I, II and III which synthesize ribosomal RNA precursors, mRNA precursors and many functional non-coding RNAs, and a small RNAs, such as 5S rRNA and tRNAs, respectively. Pol II is the central component of the basal RNA polymerase II transcription machinery. Pols are composed of mobile elements that move relative to each other. In Pol II, POLR2L/RBP10 is part of the core element with the central large cleft (By similarity).